Causal activity model. Organism: Danio rerio.

1. activity of zdhhc5a [PMID 42358734]
   is causally upstream of or within regulation of cilium assembly [PMID 42358734]

2. activity of zdhhc5b [PMID 42358734]
   is causally upstream of or within regulation of cilium assembly [PMID 42358734]

Gene products: zdhhc5a, zdhhc5b

Model: Regulation of cilium assembly enabled by zdhhc5a and zdhhc5b Drer